EC 2.1.1.91: isobutyraldoxime O-methyltransferase

Other names: aldoxime methyltransferase
Class: Transferases (EC 2.-.-.-) > Transferring one-carbon groups (EC 2.1.-.-) > Methyltransferases (EC 2.1.1.-)
Reaction catalysed:
- 2-methylpropanal oxime + S-adenosyl-L-methionine = 2-methylpropanal O-methyloxime + S-adenosyl-L-homocysteine + H(+)
Rhea reactions: 2-methylpropanal oxime + S-adenosyl-L-methionine = 2-methylpropanal O-methyloxime + S-adenosyl-L-homocysteine + H(+) (RHEA:10996)
Comments:
- Oximes of C4 to C6 aldehydes can act as acceptors.
- The most active substrate is 2-methylbutyraldoxime.
